Organism: Xanthomonas campestris pv. campestris (strain 8004)

Sub-pathway: protein N(6)-(lipoyl)lysine from octanoyl-[acyl-carrier-protein]
Step 1 of 2: Octanoyltransferase, gene lipB (XC_0712), UniProt Q4UYT3, EC 2.3.1.181
  octanoyl-[ACP] + L-lysyl-[protein] = N(6)-octanoyl-L-lysyl-[protein] + holo-[ACP] + H(+) [RHEA:17665]
  Location: Cytoplasm
  Evidence for the pathway: by sequence model
Step 2 of 2: Lipoyl synthase, gene lipA (XC_0713), UniProt Q4UYT2, EC 2.8.1.8
  [[Fe-S] cluster scaffold protein carrying a second [4Fe-4S](2+) cluster] + N(6)-octanoyl-L-lysyl-[protein] + 2 oxidized [2Fe-2S]-[ferredoxin] + 2 S-adenosyl-L-methionine + 4 H(+) = [[Fe-S] cluster scaffold protein] + N(6)-[(R)-dihydrolipoyl]-L-lysyl-[protein] + 4 Fe(3+) + 2 hydrogen sulfide + 2 5'-deoxyadenosine + 2 L-methionine + 2 reduced [2Fe-2S]-[ferredoxin] [RHEA:16585]
  Cofactors: [4Fe-4S] cluster
  Location: Cytoplasm
  Function: Catalyzes the radical-mediated insertion of two sulfur atoms into the C-6 and C-8 positions of the octanoyl moiety bound to the lipoyl domains of lipoate-dependent enzymes, thereby converting the octanoylated domains into lipoylated derivatives.
  Evidence for the pathway: by sequence model

Pathway: protein lipoylation via endogenous pathway (protein modification) in Xanthomonas campestris pv. campestris (strain 8004).
